MNXR123780: arachidonate 5-lipoxygenase

Reaction: (7S,17S)-17-hydroxy-7-hydroperoxydocosahexaenoate (MNXM114470) = (7S,8S)-epoxy-resolvin (MNXM1364776) + H2O (WATER)
Mass and charge balanced.
Compounds:
- (7S,17S)-17-hydroxy-7-hydroperoxydocosahexaenoate (MNXM114470; metacycM:CPD66-76), C22H31O5, charge -1, SMILES CC/C=C\C[C@H](O)/C=C/C=C\C/C=C\C=C\[C@H](C/C=C\CCC(=O)[O-])OO
- (7S,8S)-epoxy-resolvin (MNXM1364776; metacycM:CPD66-79), C22H29O4, charge -1, SMILES CC/C=C\C[C@H](O)/C=C/C=C\C=C\C=C\[C@@H]1O[C@H]1C/C=C\CCC(=O)[O-]
- H2O (WATER; mnx:WATER), H2O, charge 0, SMILES [H]O[H]
EC numbers: 1.13.11.34 (arachidonate 5-lipoxygenase)

The same reaction in each source database:
- MetaCyc RXN66-514: (7S,17S)-17-hydroxy-7-hydroperoxydocosahexaenoate => (7S,8S)-epoxy-resolvin + H2O
- ModelSEED rxn47657: (4Z,7S,8E,10Z,13E,15Z,17S,19Z)7-hydroperoxy-17-hydroxydocosa-4,8,10,13,15,19-hexaenoate = H2O + 7,8-epoxy-17S-hydroxy-docosahexaenoate
